MNXR185212: reaction in the MetaNetX namespace

Reaction: 4'-hydroxyechinenone + a reduced two electron carrier + O2 = 4',4'-dihydroxyechinenone + Acceptor + H2O
Not balanced or not checked.
Compounds:
- 4'-hydroxyechinenone (MNXM1368195; chebi:140610), C40H54O2, charge 0, SMILES CC1=C(/C=C/C(C)=C/C=C/C(C)=C/C=C/C=C(C)/C=C/C=C(C)/C=C/C2=C(C)C(O)CCC2(C)C)C(C)(C)CCC1=O
- a reduced two electron carrier (MNXM36; metacycM:Donor-H2), H4*, charge 0, SMILES [H][*]([H])([H])[H]
- O2 (MNXM735438; chebi:15379), O2, charge 0, SMILES O=O
- 4',4'-dihydroxyechinenone (MNXM746259; chebi:140676), C40H54O3, charge 0, SMILES CC1=C(/C=C/C(C)=C/C=C/C(C)=C/C=C/C=C(C)/C=C/C=C(C)/C=C/C2=C(C)C(O)(O)CCC2(C)C)C(C)(C)CCC1=O
- Acceptor (MNXM8975; keggC:C00028)
- H2O (WATER; mnx:WATER), H2O, charge 0, SMILES [H]O[H]

The same reaction in each source database:
- MetaCyc RXN-18965: 4'-hydroxyechinenone + dioxygen + a reduced two electron carrier => 4',4'-dihydroxyechinenone + H2O + an oxidized electron carrier
- ModelSEED rxn43524: O2 + Donor-H2 + 4'-hydroxyechinenone = H2O + Acceptor + 4',4'-dihydroxyechinenone
